Kinetic measurements of one enzymatic reaction
Homo sapiens: lipid-phosphate phosphatase (EC 3.1.3.76).
  forward direction; rate law Michaelis-Menten; recombinant; pH 7, 37 °C; concentration(1-Palmitoylglycerol 3-phosphate) 1e-06 to 2e-05 M, concentration(Mg2+) 0.001 M, Vmax 3.648e-06 ± 5.5e-07 mol s^-1 g^-1, Km(1-Palmitoylglycerol 3-phosphate) 6.4e-06 ± 2.4e-06 M, concentration(unknown compound) 0.006 mg/ml
Homo sapiens: lipid-phosphate phosphatase (EC 3.1.3.76), EPHX2 (P34913). Source: Lysophosphatidic acids are new substrates for the phosphatase domain of soluble epoxide hydrolase (PMID 22217705).
  forward direction; cofactor Mg2+; rate law Michaelis-Menten; recombinant; pH 7, 37 °C; Vmax 2.507e-06 ± 1.933e-07 mol s^-1 g^-1, Km(1-Palmitoylglycerol 3-phosphate) 3e-06 ± 7e-07 M, concentration(Mg2+) 0.001 M, concentration(1-Palmitoylglycerol 3-phosphate) 1e-06 to 2e-05 M, Vmax/Km(1-Palmitoylglycerol 3-phosphate) 0.825 l g^-1 s^-1
Homo sapiens: lipid-phosphate phosphatase (EC 3.1.3.76), EPHX2 (P34913). Source: Role of soluble epoxide hydrolase phosphatase activity in the metabolism of lysophosphatidic acids (PMID 22387545).
  forward direction; cofactor Mg2+; rate law Michaelis-Menten; recombinant; pH 7, 30 °C; concentration(1-Palmitoylglycerol 3-phosphate) 1e-06 to 5e-05 M, Km(1-Palmitoylglycerol 3-phosphate) 2.3e-05 ± 4e-06 M, concentration(Mg2+) 0.001 M, kcat/Km(1-Palmitoylglycerol 3-phosphate) 7600 ± 1800 M^-1 s^-1, kcat 0.167 ± 0.016 s^-1, concentration(unknown compound) 4e-08 M

Reaction: H2O + 1-Palmitoylglycerol 3-phosphate <-> Phosphate + 1-Hexadecanoyl-sn-glycerol (SABIO-RK)